One subsystem of iYL1228, a genome-scale metabolic model of Klebsiella pneumoniae subsp. pneumoniae MGH 78578: 5 reactions and 9 genes.

1. Beta-glucoside kinase
   ATP C10H12N5O13P3 + Cellobiose + H2O → ADP C10H12N5O10P2 + D-Glucose 6-phosphate + D-Glucose + H+  (cytosol)
   Genes: KPN_02823

2. Beta-fructofuranosidase
   H2O + Alpha,alpha'-Trehalose 6-phosphate ⇌ D-Fructose + D-Glucose 6-phosphate  (cytosol)
   Genes: KPN_04085

3. Sucrose transport transport via diffusion (extracellular to periplasm)
   Sucrose C12H22O11 [extracellular space] ⇌ Sucrose C12H22O11 [periplasm]
   Genes: KPN_00515

4. Sucrose transport via PEP:Pyr  (periplasm)
   Phosphoenolpyruvate [cytosol] + Sucrose C12H22O11 [periplasm] → Pyruvate [cytosol] + Sucrose 6-phosphate [cytosol]
   Genes: KPN_00514

5. Trehalose transport via PEP:Pyr PTS (periplasm), EC 2.7.1.69
   Phosphoenolpyruvate [cytosol] + Trehalose [periplasm] → Pyruvate [cytosol] + Alpha,alpha'-Trehalose 6-phosphate [cytosol]
   Genes: (crr [KPN_02764] and treB [KPN_04652] and ptsI [KPN_02763] and ptsH [KPN_02762]) or KPN_04086

Subsystem: Starch and Sucrose Metabolism